Organism: Homo sapiens

Regulation collected from pathway and interaction resources:
- ADCYAP1 (Pituitary adenylate cyclase-activating polypeptide) acts on [this gene product] [CellTalkDB, Reactome; PMID 32196115]
- ADM (Pro-adrenomedullin) acts on [this gene product] [CellTalkDB, Reactome; PMID 32196115]
- ADM2 (Protein ADM2) acts on [this gene product] [CellTalkDB, Reactome; PMID 32196115]
- AVP (Vasopressin-neurophysin 2-copeptin) acts on [this gene product] [CellTalkDB, Reactome; PMID 32196115]
- CALCA (Calcitonin) acts on [this gene product] [CellTalkDB, Reactome; PMID 32196115]
- CALCA (Calcitonin gene-related peptide 1) acts on [this gene product] [CellTalkDB, Reactome; PMID 32196115]
- CALCB (Calcitonin gene-related peptide 2) acts on [this gene product] [CellTalkDB, Reactome; PMID 32196115]
- CGA (Glycoprotein hormones alpha chain) acts on [this gene product] [CellTalkDB, Reactome; PMID 32196115]
- CRH (Corticotropin-releasing hormone) acts on [this gene product] [CellTalkDB, Reactome; PMID 32196115]
- FSHB (Follitropin subunit beta) acts on [this gene product] [CellTalkDB, Reactome; PMID 32196115]
- GCG (Pro-glucagon) acts on [this gene product] [CellTalkDB, Reactome; PMID 32196115]
- GHRH (Somatoliberin) acts on [this gene product] [CellTalkDB, Reactome; PMID 32196115]
- GIP (Gastric inhibitory polypeptide) acts on [this gene product] [CellTalkDB, Reactome; PMID 32196115]
- IAPP (Islet amyloid polypeptide) acts on [this gene product] [CellTalkDB, Reactome; PMID 32196115]
- INSL3 (Insulin-like 3) acts on [this gene product] [CellTalkDB, Reactome; PMID 32196115]
- LHB (Lutropin subunit beta) acts on [this gene product] [CellTalkDB, Reactome; PMID 32196115]
- NPS (Neuropeptide S) acts on [this gene product] [CellTalkDB, Reactome; PMID 32196115]
- POMC (Pro-opiomelanocortin) acts on [this gene product] [CellTalkDB, Reactome; PMID 32196115]
- PTH (Parathyroid hormone) acts on [this gene product] [CellTalkDB, Reactome; PMID 32196115]
- PTH2 (Tuberoinfundibular peptide of 39 residues) acts on [this gene product] [CellTalkDB, Reactome; PMID 32196115]
- PTHLH (Parathyroid hormone-related protein) acts on [this gene product] [CellTalkDB, Reactome; PMID 32196115]
- RLN2 (Prorelaxin H2) acts on [this gene product] [CellTalkDB, Reactome; PMID 32196115]
- RLN3 (Relaxin-3) acts on [this gene product] [CellTalkDB, Reactome; PMID 32196115]
- SCT (Secretin) acts on [this gene product] [CellTalkDB, Reactome; PMID 32196115]
- TSHB (Thyrotropin subunit beta) acts on [this gene product] [CellTalkDB, Reactome; PMID 32196115]
- VIP (VIP peptides) acts on [this gene product] [CellTalkDB, Reactome; PMID 32196115]

Intercellular roles and location: cell surface, extracellular, plasma membrane, plasma membrane transmembrane, receptor, transmembrane

Target: GPR20
Identifier: Q99678
Protein name: G protein-coupled receptor 20